Copper
organism not stated, Comparative Toxicogenomics Database, MeSH D003300

Copper binds to protein:
- APP (PMID 17277887)
- BACE1 (PMID 16545469)
- HSPA5 (PMID 21815057)
- LOX (PMID 25044713)
- PRNP (PMID 14706620)
- SNCA (PMID 16839607)
- SOD1 (PMID 12514262)
- TAC3 (PMID 24650723)

Copper results in decreased activity of protein:
- CAT, SOD1 (PMID 23474319)
- MAP2K2 (PMID 24717435)

Copper results in increased activity of protein:
- GSR (PMID 23474319)
- LOX (PMID 22276220)
- MTF1 (PMID 19040355)

Copper results in increased expression of:
- APEX1 (PMID 25109342)
- LOX (PMID 25044713)

Copper affects the localization of protein:
- ATP7A (PMID 11092760)
- ATP7B (PMID 12228238)

Copper deficiency results in decreased stability of protein:
- CP, HEPH (PMID 22332037)

Copper results in increased expression of mRNA:
- CXCL8, MMP1 (PMID 20053132)

Copper results in increased expression of protein:
- CXCL8, MMP1 (PMID 20053132)

Copper affects the activity of protein:
- PRNP (PMID 22310309)
- SOD1 (PMID 16866297)

Copper results in increased oxidation of protein:
- PTH (PMID 19455640)
- TAC1 (PMID 23314592)

Copper results in increased metabolism of protein:
- APOB (PMID 14670006)

Copper affects the susceptibility to protein:
- APP (PMID 12192006)

Copper binds to protein modified form:
- APP (PMID 17636872)

Copper results in decreased expression of protein:
- APP (PMID 17239395)

Copper results in increased susceptibility to protein alternative form:
- APP (PMID 21952557)

Copper affects the localization of protein mutant form:
- ATP7A (PMID 12221109)

Copper results in increased phosphorylation of protein:
- ATP7B (PMID 17978167)

Copper deficiency results in decreased stability of protein modified form:
- CP (PMID 22332037)

Copper results in increased nitrosation of protein:
- GPC1 (PMID 12732622)

Copper results in increased stability of protein:
- HIF1A (PMID 19355887)

Copper affects the expression of mRNA:
- IL2 (PMID 12878182)

Copper binds to protein mutant form:
- MAP2K1 (PMID 24717435)

Copper affects the folding of protein:
- PRNP (PMID 14519758)

Copper binds to protein alternative form:
- PRNP (PMID 15722047)

Copper deficiency results in increased expression of:
- SLC31A1 (PMID 22914438)

Interactions in context:
- APBA1 protein affects the metabolism of and affects the transport of and affects the abundance of Copper (PMID 16545469)
- APBA1 protein binds to [CCS protein binds to Copper] (PMID 16545469)
- 7,8-dihydroneopterin inhibits the reaction [Copper results in increased metabolism of APOB protein] (PMID 14670006)
- alpha-Tocopherol inhibits the reaction [Copper results in increased metabolism of APOB protein] (PMID 14670006)
- [1,10-phenanthroline analog binds to Copper] which results in increased degradation of APP protein modified form (PMID 17680773)
- [1,10-phenanthroline binds to Copper] which results in increased degradation of APP protein modified form (PMID 17680773)
- [3,4,7,8-tetramethyl-1,10-phenanthroline binds to Copper] which results in increased degradation of APP protein modified form (PMID 17680773)
- [5-chloro-8-hydroxyquinoline binds to Copper] which results in increased degradation of APP protein modified form (PMID 17680773)
- [5-methyl-1,10-phenanthroline binds to Copper] which results in increased degradation of APP protein modified form (PMID 17680773)
- APP protein affects the transport of Copper (PMID 17239395)
- APP protein binds to Copper (PMID 12572668)
- [APP protein binds to Copper] which results in increased abundance of Hydrogen Peroxide (PMID 17277887)
- APP protein modified form binds to Copper (PMID 12192006)
- [APP protein modified form binds to Copper] which results in increased chemical synthesis of Hydrogen Peroxide (PMID 12192006)
- [[APP protein modified form binds to Copper] which results in increased chemical synthesis of Hydrogen Peroxide] which affects the susceptibility to APP protein (PMID 12192006)
- [APP protein modified form binds to Copper] which results in increased reduction of Copper (PMID 12192006)
- [[APP protein modified form binds to Copper] which results in increased reduction of Copper] which results in increased metabolism of Oxygen (PMID 12192006)
- [[[APP protein modified form binds to Copper] which results in increased reduction of Copper] which results in increased metabolism of Oxygen] which results in increased chemical synthesis of Hydrogen Peroxide (PMID 12192006)
- [APP protein modified form co-treated with Copper] results in increased chemical synthesis of Hydrogen Peroxide (PMID 15635660)
- APP protein modified form results in increased reduction of Copper (PMID 15635660)
- Ascorbic Acid affects the reaction [[APP protein modified form binds to Copper] which results in increased chemical synthesis of Hydrogen Peroxide] (PMID 12192006)
- Ascorbic Acid results in increased reduction of [Copper binds to APP protein modified form] (PMID 17636872)
- [bathocuproine binds to Copper] which results in increased degradation of APP protein modified form (PMID 17680773)
- [bathophenanthroline binds to Copper] which results in increased degradation of APP protein modified form (PMID 17680773)
- [CDTA results in decreased abundance of Copper] inhibits the reaction [[APP protein modified form binds to Copper] which results in increased chemical synthesis of Hydrogen Peroxide] (PMID 12192006)
- [chloroxine binds to Copper] which results in increased degradation of APP protein modified form (PMID 17680773)
- Cholesterol affects the reaction [[APP protein modified form binds to Copper] which results in increased chemical synthesis of Hydrogen Peroxide] (PMID 12192006)
- [Clioquinol binds to Copper] which results in increased degradation of APP protein modified form (PMID 17680773)
- Copper affects the folding of and results in increased activity of APP protein modified form (PMID 17131391)
- Copper binds to and results in decreased metabolism of APP protein (PMID 12611883)
- Copper binds to and results in increased stability of and affects the folding of APP protein alternative form (PMID 21952557)
- [Copper binds to APP protein modified form] inhibits the reaction [Copper binds to Ferene-S] (PMID 23579336)
- [Copper binds to APP protein modified form] inhibits the reaction [Copper binds to Ferrozine] (PMID 23579336)
- [[Copper binds to APP protein modified form] which co-treated with Oxygen] results in increased abundance of Hydrogen Peroxide (PMID 20302320)
- [[Copper binds to APP protein modified form] which co-treated with Oxygen] results in increased oxidation of Ascorbic Acid (PMID 20302320)
- [Copper binds to APP protein modified form] which results in increased reduction of Oxygen (PMID 17636872)
- [[Copper binds to APP protein modified form] which results in increased reduction of Oxygen] which results in increased chemical synthesis of Hydrogen Peroxide (PMID 17636872)
- [Copper co-treated with APP protein] results in increased degradation of [GPC1 protein binds to Heparitin Sulfate] (PMID 12732622)
- Copper inhibits the reaction [APP protein binds to APP protein] (PMID 7913895)
- Copper promotes the reaction [APP protein alternative form binds to APP protein alternative form] (PMID 21952557)
- Copper promotes the reaction [APP protein modified form binds to APP protein modified form] (PMID 20640797)
- [Curcumin analog binds to Copper] inhibits the reaction [APP protein modified form binds to APP protein modified form] (PMID 21840724)
- Ditiocarb inhibits the reaction [[APP protein modified form binds to Copper] which results in increased chemical synthesis of Hydrogen Peroxide] (PMID 12192006)
- [Iodoquinol binds to Copper] which results in increased degradation of APP protein modified form (PMID 17680773)
- Levodopa affects the reaction [[APP protein modified form binds to Copper] which results in increased chemical synthesis of Hydrogen Peroxide] (PMID 12192006)
- [neocuproine binds to Copper] which results in increased degradation of APP protein modified form (PMID 17680773)
- [Oxyquinoline binds to Copper] which results in increased degradation of APP protein modified form (PMID 17680773)
- [Pentetic Acid results in decreased abundance of Copper] inhibits the reaction [[APP protein modified form binds to Copper] which results in increased chemical synthesis of Hydrogen Peroxide] (PMID 12192006)
- pyrazolanthrone inhibits the reaction [[Clioquinol binds to Copper] which results in increased degradation of APP protein modified form] (PMID 17680773)
- pyrazolanthrone inhibits the reaction [[neocuproine binds to Copper] which results in increased degradation of APP protein modified form] (PMID 17680773)
- pyrazolanthrone inhibits the reaction [[Oxyquinoline binds to Copper] which results in increased degradation of APP protein modified form] (PMID 17680773)
- pyrazolanthrone inhibits the reaction [[pyrrolidine dithiocarbamic acid binds to Copper] which results in increased degradation of APP protein modified form] (PMID 17680773)
- [pyrrolidine dithiocarbamic acid co-treated with Copper] results in increased degradation of APP protein modified form (PMID 17680773)
- Zinc inhibits the reaction [[APP protein modified form binds to Copper] which results in increased chemical synthesis of Hydrogen Peroxide] (PMID 12192006)
- Copper inhibits the reaction [tetrathiomolybdate analog results in decreased expression of AQP1 mRNA] (PMID 19323979)
- ATOX1 protein results in increased transport of Copper (PMID 18779302, 18820153)
- ATP7A protein affects the transport of Copper (PMID 11350187)
- ATP7A protein results in increased export of Copper (PMID 18779302)
- ATP7A protein results in increased secretion of Copper (PMID 11092760)
- ATP7A protein results in increased transport of Copper (PMID 12221109, 12228238, 14668139)
- ATP7A results in decreased abundance of Copper (PMID 18384105)
- [bathocuproine sulfonate results in decreased abundance of Copper] which affects the localization of and affects the glycosylation of and affects the secretion of ATP7A protein mutant form (PMID 12221109)
- [Copper affects the localization of ATP7A protein] which results in increased export of Copper (PMID 12221109)
- Copper affects the phosphorylation of and affects the localization of ATP7A protein (PMID 16545469)
- Copper inhibits the reaction [[bathocuproine sulfonate results in decreased abundance of Copper] which affects the localization of and affects the glycosylation of and affects the secretion of ATP7A protein mutant form] (PMID 12221109)
- Copper results in increased phosphorylation of and affects the activity of ATP7A protein (PMID 21258844)
- Adenosine Triphosphate promotes the reaction [ATP7B protein results in increased transport of Copper] (PMID 17978167)
- ATP7B protein alternative form binds to Copper (PMID 10830865)
- ATP7B protein promotes the reaction [Copper binds to CP protein] (PMID 18779302)
- ATP7B protein promotes the reaction [CP protein binds to Copper] (PMID 15634671)
- ATP7B protein results in decreased susceptibility to Copper (PMID 12869652)
- ATP7B protein results in increased export of Copper (PMID 18779302)
- ATP7B protein results in increased secretion of Copper (PMID 12869652)
- ATP7B protein results in increased transport of Copper (PMID 12216079, 12228238, 14998371)
- Cisplatin inhibits the reaction [Adenosine Triphosphate promotes the reaction [ATP7B protein results in increased transport of Copper]] (PMID 17978167)
- Copper affects the phosphorylation of and affects the localization of ATP7B protein (PMID 16545469)
- Copper inhibits the reaction [Adenosine Triphosphate promotes the reaction [ATP7B protein results in increased transport of Cisplatin]] (PMID 17978167)
- Copper promotes the reaction [ATP7B protein results in increased hydrolysis of Adenosine Triphosphate] (PMID 17978167)
- Copper results in increased phosphorylation of and affects the localization of ATP7B protein (PMID 25666620)
- BACE1 protein binds to [CCS protein binds to Copper] (PMID 16545469)
- Inositol inhibits the reaction [Copper results in decreased activity of CAT protein] (PMID 23474319)
- CCS protein promotes the reaction [Copper binds to SOD1 protein] (PMID 12514262)
- CCS protein results in increased transport of Copper (PMID 18779302, 18820153)
- Copper affects the localization of and affects the degradation of CCS protein (PMID 16545469)
- COX17 protein results in increased transport of Copper (PMID 18779302, 18820153)
- 3-beta-(2-(diethylamino)ethoxy)androst-5-en-17-one results in decreased secretion of [CP protein binds to Copper] (PMID 19007772)
- Copper affects the reaction [CP mRNA affects the reaction [[Ascorbic Acid co-treated with Zinc] results in increased degradation of Heparitin Sulfate]] (PMID 14707133)
- NPC1 protein affects the secretion of [CP protein binds to Copper] (PMID 19007772)
- CTR1B protein results in increased import of Copper (PMID 19040355)
- Tetradecanoylphorbol Acetate promotes the reaction [Copper results in decreased activity of CYP1A1 protein] (PMID 18078826)
- Copper results in increased oxidation of and results in increased degradation of [dopamine quinone binds to GAPDH protein] (PMID 17154550)
- GLRX protein affects the transport of Copper (PMID 20566629)
- [Copper co-treated with PRNP protein] results in increased degradation of [GPC1 protein binds to Heparitin Sulfate] (PMID 12732622)
- GPC1 protein binds to Copper (PMID 14707133)
- Zinc inhibits the reaction [GPC1 protein binds to Copper] (PMID 14707133)
- Inositol inhibits the reaction [Copper results in increased activity of GSR protein] (PMID 23474319)
- [Copper co-treated with 1,2-diphenylhydrazine] results in increased mutagenesis of HRAS gene (PMID 10798712)
- piperidine promotes the reaction [[Copper co-treated with 1,2-diphenylhydrazine] results in increased mutagenesis of HRAS gene] (PMID 10798712)
- [H 1356 results in decreased activity of IGF1R protein] which results in decreased susceptibility to Copper deficiency (PMID 15734878)
- LOX protein binds to Copper (PMID 11675877)
- [LTF protein binds to Copper] promotes the reaction [LTF protein binds to Superoxides] (PMID 17919719)
- [LTF protein binds to Copper] which results in increased chemical synthesis of Hydrogen Peroxide (PMID 17919719)
- Copper binds to and results in decreased activity of MAP2K1 protein (PMID 24717435)
- [Copper binds to and results in decreased activity of MAP2K1 protein] which results in decreased activity of MAP2K2 protein (PMID 24717435)
- Copper promotes the reaction [MAP2K1 protein results in increased phosphorylation of MAPK1 protein] (PMID 24717435)
- N-(2(R)-2-(hydroxamidocarbonylmethyl)-4-methylpentanoyl)-L-tryptophan methylamide inhibits the reaction [[neocuproine binds to Copper] which results in increased degradation of MMP2 protein modified form] (PMID 17680773)
- N-(2(R)-2-(hydroxamidocarbonylmethyl)-4-methylpentanoyl)-L-tryptophan methylamide inhibits the reaction [[Oxyquinoline binds to Copper] which results in increased degradation of MMP2 protein modified form] (PMID 17680773)
- N-(2(R)-2-(hydroxamidocarbonylmethyl)-4-methylpentanoyl)-L-tryptophan methylamide inhibits the reaction [[pyrrolidine dithiocarbamic acid binds to Copper] which results in increased degradation of MMP2 protein modified form] (PMID 17680773)
- [neocuproine binds to Copper] which results in increased activity of MMP2 protein (PMID 17680773)
- [Oxyquinoline binds to Copper] which results in increased activity of MMP2 protein (PMID 17680773)
- [pyrrolidine dithiocarbamic acid binds to Copper] which results in increased activity of MMP2 protein (PMID 17680773)
- MT2A promoter polymorphism affects the abundance of Copper (PMID 25900616)
- PARK7 protein binds to Copper (PMID 24567322)
- 9,11-linoleic acid inhibits the reaction [[Ascorbic Acid co-treated with Copper analog co-treated with Calcium analog] results in decreased activity of PON1] (PMID 12934671)
- [Ascorbic Acid co-treated with Copper analog co-treated with Calcium analog] results in decreased activity of PON1 (PMID 12934671)
- Linoleic Acid inhibits the reaction [9,11-linoleic acid inhibits the reaction [[Ascorbic Acid co-treated with Copper analog co-treated with Calcium analog] results in decreased activity of PON1]] (PMID 12934671)
- Linoleic Acid inhibits the reaction [trans-10,cis-12-conjugated linoleic acid inhibits the reaction [[Ascorbic Acid co-treated with Copper analog co-treated with Calcium analog] results in decreased activity of PON1]] (PMID 12934671)
- Oleic Acid inhibits the reaction [[Ascorbic Acid co-treated with Copper analog co-treated with Calcium analog] results in decreased activity of PON1] (PMID 12934671)
- trans-10,cis-12-conjugated linoleic acid inhibits the reaction [[Ascorbic Acid co-treated with Copper analog co-treated with Calcium analog] results in decreased activity of PON1] (PMID 12934671)
- Copper affects the localization of and affects the degradation of PRNP protein (PMID 16545469)
- Copper affects the reaction [Urea affects the folding of PRNP protein] (PMID 21619885)
- Copper binds to and affects the folding of PRNP protein (PMID 21619885)
- [Copper binds to PRNP protein alternative form] promotes the reaction [PRNP protein alternative form binds to PRNP protein alternative form] (PMID 15722047)
- PRNP protein affects the uptake of Copper (PMID 21265952)
- PRNP protein binds to and affects the oxidation of Copper (PMID 19585160)
- PRNP protein binds to and results in decreased activity of Copper (PMID 17059225)
- PRNP protein binds to Copper (PMID 12482851, 12572668, 12878182)
- [Zinc binds to PRNP protein] inhibits the reaction [Copper binds to PRNP protein] (PMID 21710304)
- [Copper binds to epicatechin gallate] which results in decreased activity of RNASE1 protein (PMID 16884715)
- [Copper binds to epigallocatechin gallate] which results in decreased activity of RNASE1 protein (PMID 16884715)
- SLC11A2 protein affects the transport of Copper (PMID 22465424)
- SLC31A1 protein results in increased uptake of Copper (PMID 18779302, 18820153, 23313662)
- Copper promotes the reaction [SNCA protein binds to SNCA protein] (PMID 18823621)
- [Copper co-treated with Zinc] results in increased folding of and results in increased stability of SOD1 protein (PMID 19052230)
- [Copper co-treated with Zinc] results in increased folding of and results in increased stability of [SOD1 protein binds to SOD1 protein] (PMID 19052230)
- [Copper deficiency co-treated with Zinc deficiency] results in increased reduction of SOD1 protein (PMID 19052230)
- [[Copper deficiency co-treated with Zinc deficiency] results in increased reduction of SOD1 protein] inhibits the reaction [SOD1 protein binds to SOD1 protein] (PMID 19052230)
- Inositol inhibits the reaction [Copper results in decreased activity of SOD1 protein] (PMID 23474319)
- SOD1 protein binds to Copper (PMID 11675877)
- Copper binds to and results in increased oxidation of TAC1 protein modified form (PMID 20121248, 20435351)
- [Copper co-treated with 1,2-diphenylhydrazine] results in increased mutagenesis of TP53 gene (PMID 10798712)
- piperidine promotes the reaction [[Copper co-treated with 1,2-diphenylhydrazine] results in increased mutagenesis of TP53 gene] (PMID 10798712)

Effects on cell and tissue processes:
- Copper affects the reaction [Curcumin results in increased apoptotic process] (PMID 15465643)
- Apigenin inhibits the reaction [[Copper co-treated with APP protein alternative form] results in increased cell death], in Neurons (PMID 23178511)
- [Copper co-treated with APP protein alternative form] results in increased cell death, in Neurons (PMID 23178511)
- NAD promotes the reaction [[wedelolactone co-treated with Copper] results in increased cellular response to DNA damage stimulus] (PMID 22733624)
- [wedelolactone co-treated with Copper] results in increased cellular response to DNA damage stimulus (PMID 22733624)
- Copper inhibits the reaction [Phenylephrine results in decreased cytochrome-c oxidase activity], in Myocytes, Cardiac (PMID 23818984)
- Aspirin inhibits the reaction [[Hydrogen Peroxide co-treated with Copper] results in increased DNA catabolic process] (PMID 12054526)
- Aspirin inhibits the reaction [[hydroquinone co-treated with Copper] results in increased DNA catabolic process] (PMID 12054526)
- CAT protein inhibits the reaction [[Copper co-treated with Curcumin] results in increased DNA catabolic process] (PMID 15465643)
- [Copper co-treated with Curcumin] results in increased DNA catabolic process (PMID 15465643)
- [Hydrogen Peroxide co-treated with Copper] results in increased DNA catabolic process (PMID 12054526)
- [hydroquinone co-treated with Copper] results in increased DNA catabolic process (PMID 12054526)
- [Copper Sulfate results in increased abundance of Copper] which results in increased glutathione binding (PMID 30537864)
- [[manganese chloride results in increased abundance of Manganese] co-treated with [Copper Sulfate results in increased abundance of Copper]] results in increased glutathione binding (PMID 30537864)
- [Manganese co-treated with Mercury co-treated with Copper] results in increased glutathione binding (PMID 30537864)
- [[Mercuric Chloride results in increased abundance of Mercury] co-treated with [Copper Sulfate results in increased abundance of Copper]] results in increased glutathione binding (PMID 30537864)
- Copper results in increased glutathione biosynthetic process, in Enterocytes, Cells, Cultured (PMID 23474319)
- Inositol inhibits the reaction [Copper results in increased glutathione biosynthetic process], in Enterocytes, Cells, Cultured (PMID 23474319)
- Copper results in increased glutathione peroxidase activity, in Enterocytes, Cells, Cultured (PMID 23474319)
- Inositol inhibits the reaction [Copper results in increased glutathione peroxidase activity], in Enterocytes, Cells, Cultured (PMID 23474319)
- Copper results in increased glutathione transferase activity, in Enterocytes, Cells, Cultured (PMID 23474319)
- Inositol inhibits the reaction [Copper results in increased glutathione transferase activity], in Enterocytes, Cells, Cultured (PMID 23474319)
- [[Copper binds to phthalic acid binds to 1,10-phenanthroline] which co-treated with imidazole] results in increased hydrogen peroxide catabolic process (PMID 22659117)
- [[Copper binds to phthalic acid binds to 2,2'-Dipyridyl] which co-treated with imidazole] results in increased hydrogen peroxide catabolic process (PMID 22659117)
- Copper results in increased lipid catabolic process, in Enterocytes, Cells, Cultured (PMID 23474319)
- Inositol affects the reaction [Copper results in increased lipid catabolic process], in Enterocytes, Cells, Cultured (PMID 23474319)
- Copper results in increased Mo-molybdopterin cofactor biosynthetic process (PMID 23595682)
- [2-nitro-3-methylimidazo(4,5-f)quinoline co-treated with NAD co-treated with Copper] results in increased nucleic acid phosphodiester bond hydrolysis (PMID 10387001)
- [alpha-Tocopherol co-treated with Copper] results in increased nucleic acid phosphodiester bond hydrolysis (PMID 9705746)
- Copper results in increased positive regulation of reactive oxygen species biosynthetic process (PMID 24276282)
- Copper results in increased positive regulation of wound healing, in Tissues (PMID 11214479)
- Copper results in increased protein modification process, in Enterocytes, Cells, Cultured (PMID 23474319)
- Copper results in increased protein oxidation, in Enterocytes, Cells, Cultured (PMID 23474319)
- Inositol inhibits the reaction [Copper results in increased protein oxidation], in Enterocytes, Cells, Cultured (PMID 23474319)
- Copper inhibits the reaction [Phenylephrine affects regulation of cell size], in Myocytes, Cardiac (PMID 23818984)
- [Copper binds to phthalic acid binds to 1,10-phenanthroline] which results in increased removal of superoxide radicals (PMID 22659117)
- [[Copper binds to phthalic acid binds to 1,10-phenanthroline] which results in increased removal of superoxide radicals] which results in increased chemical synthesis of Hydrogen Peroxide (PMID 22659117)
- [Copper binds to phthalic acid binds to 2,2'-Dipyridyl] which results in increased removal of superoxide radicals (PMID 22659117)
- [[Copper binds to phthalic acid binds to 2,2'-Dipyridyl] which results in increased removal of superoxide radicals] which results in increased chemical synthesis of Hydrogen Peroxide (PMID 22659117)
- Copper results in decreased superoxide dismutase activity, in Enterocytes, Cells, Cultured (PMID 23474319)
- Inositol inhibits the reaction [Copper results in decreased superoxide dismutase activity], in Enterocytes, Cells, Cultured (PMID 23474319)
